EC 4.8.1.3: indoleacetaldoxime dehydratase

Reaction catalysed:
- (E)-(indol-3-yl)acetaldehyde oxime = (indol-3-yl)acetonitrile + H2O
Other names: (indol-3-yl)acetaldehyde-oxime hydro-lyase; 3-indoleacetaldoxime hydro-lyase; indole-3-acetaldehyde-oxime hydro-lyase; indole-3-acetaldoxime hydro-lyase; indoleacetaldoxime hydro-lyase
Comments:
- Formerly EC 4.99.1.6.
Class: Lyases (EC 4.-.-.-) > Nitrogen-oxygen lyases (EC 4.8.-.-) > Hydro-lyases (EC 4.8.1.-)
Rhea reactions: (E)-(indol-3-yl)acetaldehyde oxime = (indol-3-yl)acetonitrile + H2O (RHEA:23156)

Swiss-Prot proteins (1 in 1 organisms):
- Arabidopsis thaliana (Mouse-ear cress): CYP71A13 (O49342)
